Slc16a11
Organism: Mus musculus
Protein name: Monocarboxylate transporter 11

Ligands in cell-cell communication lists:
Pyruvic acid: listed by MEBOCOST; metabolite transporter